Network: Transport of chloride, GLR
KEGG network element N01907, Homo sapiens
Type: Reference

Definition
Glycine -> GLR -> Cl-

Steps
(1) Glycine activates GLR (GLRA1, GLRA3, GLRB).
(2) GLR leads to Cl-.

Metabolites
* Glycine (C00037)
* Cl- (C00698)

Genes
* GLRA1; glycine receptor alpha 1 (GeneID 2741)
* GLRA3; glycine receptor alpha 3 (GeneID 8001)
* GLRB; glycine receptor beta (GeneID 2743)

Network maps
* Neuroactive ligand signaling (nt06544)

Pathways
* Neuroactive ligand signaling (hsa04082)

References
* Shimizu-Okabe C et al. Developmental Formation of the GABAergic and Glycinergic Networks in the Mouse Spinal Cord. Int J Mol Sci 23:ijms23020834 (2022) doi:10.3390/ijms23020834
* Zeilhofer HU et al. Glycine Receptors in Spinal Nociceptive Control-An Update. Biomolecules 11:846 (2021) doi:10.3390/biom11060846
* Harvey RJ and Yee BK. Glycine transporters as novel therapeutic targets in schizophrenia, alcohol dependence and pain. Nat Rev Drug Discov 12:866-85 (2013) doi:10.1038/nrd3893
* Zeilhofer HU et al. Glycine receptors and glycine transporters: targets for novel analgesics? Cell Mol Life Sci 75:447-465 (2018) doi:10.1007/s00018-017-2622-x
* Harvey RJ et al. A critical role for glycine transporters in hyperexcitability disorders. Front Mol Neurosci 1:1 (2008) doi:10.3389/neuro.02.001.2008
